Biotin metabolism in an organism that the file does not name
Subsystem of OptFlux repository model iMF721, a genome-scale metabolic model of an organism that the file does not name. It holds 5 reactions and 5 genes.
The model file names no subsystems; reactions are grouped by the subsystem or pathway that their identifiers have in BiGG, VMH, KEGG or MetaCyc, so a group may be only a fragment of its pathway.

reaction | equation | compartment | EC | gene rule | PMID
6-Carboxyhexanoyl-CoA:L-alanine C-carboxyhexanoyltransferase | L-Alanine + H+ + Pimeloyl-CoA <=> CoA + CO2 + 8-Amino-7-oxononanoate | cytosol | 2.3.1.47 | PSHAa1608 | -
S-Adenosyl-L-methionine:8-amino-7-oxononanoate aminotransferase | S-Adenosyl-L-methionine + 8-Amino-7-oxononanoate <=> 7-8-Diaminononanoate + S-Adenosyl-4-methylthio-2-oxobutanoate | cytosol | 2.6.1.62 | PSHAa1610 | -
7,8-Diaminononanoate:carbon-dioxide cyclo-ligase | ATP + CO2 + 7-8-Diaminononanoate <=> ADP + Phosphate + 3 H+ + Dethiobiotin | cytosol | 6.3.3.3 | PSHAa1606 | -
dethiobiotin:sulfur sulfurtransferase | 2 S-Adenosyl-L-methionine + 2 H+ + S + Dethiobiotin + 2 e- <=> 2 L-Methionine + BIOT + 2 5'-Deoxyadenosine | cytosol | 2.8.1.6 | PSHAa1609 | -
Biotin:CoA ligase (AMP-forming) | PPi + Biotinyl-5-AMP => ATP + H+ + BIOT | cytosol | 6.2.1.11 | GapFill | -